Binding to ACE2 leading to lung fibrosis
Adverse outcome pathway 319, AOP-Wiki. Short name: Binding to ACE2 leads to lung fibrosis
OECD status: Under Development

Abstract:
Lung fibrosis has a distinct point in idiopathic pulmonary fibrosis from the renin-angiotensin pathway. this system is reported in many works of literature to share many immune/inflammatory responses to lung damage. When ACE2 activity is inhibited, Ang II is not effectively converted into Ang-(1-7). Because of this, the levels of proinflammatory Ang II are increased and accumulated, while the levels of anti-inflammatory Ang-(1-7) are reduced. Most importantly, the Inhibition of ACE2 was shown to enhance the level of Ang II peptides which is a ligand for type 1 angiotensin receptor (AT1R) and is considered one of the risk factors for lung fibrosis, vasoconstriction, endothelial dysfunction, and cell death. The imbalance of the renin-angiotensin system (RAS) plays a critical role in the fibrogenesis and inflammation damage of many organs. Especially the inhibition of membrane ACE-2 enzymatic activity has shown promising potential in the Molecular initiation event which leads to pulmonary fibrosis. This AOP describes the role of ACE-2 in fibrotic damage of the lung as an adverse outcome through the fibrogenic components, proinflammatory cytokines, and oxygen deficiency.

Events in order:
1. Molecular initiating event: Induced dysregulation of ACE2 [molecular level]
2. Key event: Dysregulation, ACE2 expression and activity [molecular level]
3. Key event: Increased Angiotensin II [cellular level]
4. Key event: Binding of agonist, Angiotensin II receptor type 1 receptor (AT1R) [molecular level]
5. Key event: Increase, Reactive oxygen species [cellular level]
6. Key event: Increased activation, Nuclear factor kappa B (NF-kB) [cellular level]
7. Key event: Increased, secretion of proinflammatory mediators [cellular level]
8. Key event: Increase, Collagen accumulation [tissue level]
9. Adverse outcome: Lung fibrosis [organ level]

Causal links:
- Induced dysregulation of ACE2 -> Increased Angiotensin II (adjacent, evidence high, quantitative understanding moderate)
- Increased Angiotensin II -> Binding of agonist, Angiotensin II receptor type 1 receptor (AT1R) (adjacent, evidence high, quantitative understanding high)
- Binding of agonist, Angiotensin II receptor type 1 receptor (AT1R) -> Increase, Reactive oxygen species (adjacent, evidence moderate, quantitative understanding moderate)
- Increase, Reactive oxygen species -> Increased activation, Nuclear factor kappa B (NF-kB) (adjacent, evidence moderate, quantitative understanding moderate)
- Increased activation, Nuclear factor kappa B (NF-kB) -> Increased, secretion of proinflammatory mediators (adjacent, evidence moderate, quantitative understanding moderate)
- Increased, secretion of proinflammatory mediators -> Increase, Collagen accumulation (adjacent, evidence moderate, quantitative understanding moderate)
- Increase, Collagen accumulation -> Lung fibrosis (adjacent, evidence low)

Prototypical stressors: PM 2.5; Streptozocin; Losartan (CAS 114798-26-4); DX600; cationic polyamidoamine dendrimer (nanoparticle)

Taxa (evidence): mouse (high)
Life stages: Not Otherwise Specified (moderate)

Background:
ACE2 is an essential enzyme of blood pressure regulation in the renin-angiotensin system. ACE2 is primarily expressed on type II alveolar epithelial cells within the respiratory system. Angiotensin-converting enzyme (ACE) synthesizes the dominant vasoconstriction, inflammatory and profibrotic angiotensin II (Ang II) through its carboxypeptidase function on the decapeptide angiotensin I. In the meantime, Angiotensin-converting enzyme 2 (ACE2) is an exopeptidase that catalyzes the conversion of angiotensin Il to the conversion of angiotensin 1-7 function as vasodilation, anti-inflammation, and anti-fibrotic. This AOP describes the dysfunction of membrane ACE2, which results in a high level of angiotensin Ang II synthesized by ACE, which can further lead to pulmonary fibrosis by excessive collagen deposition as the most potent profibrotic factor.

Known modulating factors:
Modulating Factor (MF) | Influence or Outcome | KER(s) involved
| |